Pathway figure: The relationship among some significantly changed pathways and differential metabolites involved in each metabolic pathway
Paper: Metabolic Profiling of Pleurotus tuoliensis During Mycelium Physiological Maturation and Exploration on a Potential Indicator of Mycelial Maturation. Fang Du, et al. Front Microbiol. 2018;9:3274. PMC6333644, F7

Caption: The relationship among some significantly changed pathways and differential metabolites involved in each metabolic pathway. Metabolites in red indicate lower concentration, while metabolites in blue show enhanced levels.
